MNXR202002: reaction in the MetaNetX namespace

Reaction: gamma-L-glutamylcadaverine + H(+) + ADP + phosphate = ATP + L-glutamate + cadaverine
Mass and charge balanced.
Compounds:
- gamma-L-glutamylcadaverine (MNXM1378066; chebi:193053), C10H22N3O3, charge 1, SMILES [NH3+]CCCCCNC(=O)CC[C@H]([NH3+])C(=O)[O-]
- H(+) (MNXM1; mnx:PROTON), H, charge 1, SMILES [H+]
- ADP (MNXM40333; chebi:456216), C10H12N5O10P2, charge -3, SMILES NC1=NC=NC2=C1N=CN2[C@@H]1O[C@H](COP(=O)([O-])OP(=O)([O-])[O-])[C@@H](O)[C@H]1O
- phosphate (MNXM9; chebi:43474), HO4P, charge -2, SMILES [H]OP(=O)([O-])[O-]
- ATP (MNXM3; chebi:30616), C10H12N5O13P3, charge -4, SMILES NC1=NC=NC2=C1N=CN2[C@@H]1O[C@H](COP(=O)([O-])OP(=O)([O-])OP(=O)([O-])[O-])[C@@H](O)[C@H]1O
- L-glutamate (MNXM741173; chebi:29985), C5H8NO4, charge -1, SMILES [NH3+][C@@H](CCC(=O)[O-])C(=O)[O-]
- cadaverine (MNXM943; chebi:58384), C5H16N2, charge 2, SMILES [NH3+]CCCCC[NH3+]

The same reaction in each source database:
- Rhea 73899: cadaverine + L-glutamate + ATP = gamma-L-glutamylcadaverine + ADP + phosphate + H(+)
